# Phosphoglycerate kinase (gene PGK, UniProt B9EAG8, HMDBP13056)

Organism: Macrococcoides caseolyticum JCSC5402
EC: 2.7.2.3
Domains: PGK (PF00162)

## Pathways
Biosynthesis of amino acids (map01230); Biosynthesis of secondary metabolites (map01110); Carbon metabolism (map01200); glycolysis; Glycolysis / Gluconeogenesis (map00010); Microbial metabolism in diverse environments (map01120)

## Gene Ontology
Biological process: glycolysis
Cellular component: cytoplasm
Molecular function: ATP binding; phosphoglycerate kinase activity

## References
PMID 19074389